Target: CD160
Organism: Homo sapiens
Identifier: O95971
Protein name: CD160 antigen

Regulation collected from pathway and interaction resources:
- TNFRSF14 (Tumor necrosis factor receptor superfamily member 14) acts on CD160 [CellPhoneDB, Lit-BM-17, connectomeDB2020; PMID 21982860, 31332204]
- HLA-C (HLA class I histocompatibility antigen, C alpha chain) acts on CD160 [ICELLNET; PMID 12486241]
- HLA-G (HLA class I histocompatibility antigen, alpha chain G) acts on CD160 [ICELLNET; PMID 16809620]
- Binding partners, no direction known: MDM4 [HuRI, IntAct; PMID 25416956, 32296183]

Intercellular roles and location: adhesion, cell adhesion, cell surface, cell surface ligand, extracellular, intracellular, ligand, peripheral, plasma membrane, plasma membrane peripheral, receptor, secreted, transmembrane